One subsystem of iPC815, a genome-scale metabolic model of Yersinia pestis CO92: 3 reactions and 2 genes.

1. 3-dehydroquinate dehydratase, irreversible, EC 4.2.1.10
   3-Dehydroquinate => 3-Dehydroshikimate + H2O  (cytosol)
   Genes: aroQ

2. Arginine decarboxylase, EC 4.1.1.19
   L-Arginine + H+ <=> Agmatine + CO2  (cytosol)
   Genes: speA

3. L-glutamate 5-semialdehyde dehydratase (spontaneous)
   L-Glutamate 5-semialdehyde <=> 1-Pyrroline-5-carboxylate + H2O + H+  (cytosol)

Genes: aroQ, speA

Subsystem: Amino acid metabolism